MNXR130843: papain

Reaction: QP-3-nitrotyrosine-D + 2-Aminobenzoyl-SQ = 2-Aminobenzoyl-SQQP-3-nitrotyrosine-D + H2O
Not balanced or not checked.
Compounds:
- QP-3-nitrotyrosine-D (MNXM162991; sabiorkM:27032)
- 2-Aminobenzoyl-SQ (MNXM165843; sabiorkM:27070)
- 2-Aminobenzoyl-SQQP-3-nitrotyrosine-D (MNXM165846; sabiorkM:27071)
- H2O (WATER; mnx:WATER), H2O, charge 0, SMILES [H]O[H]
EC numbers: 3.4.22; 3.4.22.2 (papain)

The same reaction in each source database:
- SABIO-RK 11842: H2O + 2-Aminobenzoyl-SQQP-3-nitrotyrosine-D = QP-3-nitrotyrosine-D + 2-Aminobenzoyl-SQ
